N,N'-monomethylenebis(pyridiniumaldoxime)
Macaca fascicularis, Comparative Toxicogenomics Database, MeSH C005514

Interactions in context:
- N,N'-monomethylenebis(pyridiniumaldoxime) inhibits the reaction [cyclohexyl methylphosphonofluoridate results in decreased activity of ACHE protein] (PMID 18555982, 20888357)
- N,N'-monomethylenebis(pyridiniumaldoxime) inhibits the reaction [Sarin results in decreased activity of ACHE protein] (PMID 20888357)
- N,N'-monomethylenebis(pyridiniumaldoxime) inhibits the reaction [S-(N,N-diethylaminoethyl) isobutyl methylphosphothiolate results in decreased activity of ACHE protein] (PMID 18555982, 20888357)
- N,N'-monomethylenebis(pyridiniumaldoxime) inhibits the reaction [Soman results in decreased activity of ACHE protein] (PMID 18555982)
- N,N'-monomethylenebis(pyridiniumaldoxime) inhibits the reaction [VX-agent results in decreased activity of ACHE protein] (PMID 20888357)
